Ortholog: carboxyvinyl-carboxyphosphonate phosphorylmutase
KEGG ortholog K12909
Symbol: phpI
EC: 2.7.8.23

## Reactions catalysed
1-Carboxyvinyl carboxyphosphonate <=> 3-(Hydrohydroxyphosphoryl)pyruvate + CO2 (R05165)
1-Carboxyvinyl carboxyphosphonate <=> Carboxyphosphonopyruvate (R08868)
Carboxyphosphonopyruvate <=> 3-(Hydrohydroxyphosphoryl)pyruvate + CO2 (R08869)

## Pathways
Phosphonate and phosphinate metabolism (map00440)
Biosynthesis of secondary metabolites (map01110)

## Functional classification
Enzymes > 2. Transferases > 2.7  Transferring phosphorus-containing groups > 2.7.8  Transferases for other substituted phosphate groups > 2.7.8.23  carboxyvinyl-carboxyphosphonate phosphorylmutase

## Cross-references
COG: COG2513
GO: 0008807

## References
Blodgett JA et al. Unusual transformations in the biosynthesis of the antibiotic phosphinothricin tripeptide. Nat Chem Biol 3:480-5 (2007) doi:10.1038/nchembio.2007.9
Metcalf WW and van der Donk WA. Biosynthesis of phosphonic and phosphinic acid natural products. Annu Rev Biochem 78:65-94 (2009) doi:10.1146/annurev.biochem.78.091707.100215
Pollack SJ et al. Cloning, overexpression and mechanistic studies of carboxyphosphonoenolpyruvate mutase from Streptomyces hygroscopicus. Eur J Biochem 209:735-43 (1992) PMID:1330557
